# tricyclene synthase
EC 4.2.3.105
Class: Lyases > Carbon-oxygen lyases > Acting on phosphates
Systematic name: geranyl-diphosphate diphosphate-lyase (cyclizing; tricyclene-forming)
Also called: TPS3

## Reaction
* geranyl diphosphate = tricyclene + diphosphate

## Reactions in KEGG
* Geranyl diphosphate <=> Tricyclene + Diphosphate (R09961)

## Substrates
* geranyl diphosphate

## Products
* tricyclene; diphosphate

## Comment
* The enzyme from Solanum lycopersicum (tomato) gives a mixture of tricyclene, camphene, beta-myrcene, limonene, and traces of several other monoterpenoids. See EC 4.2.3.117. (-)-camphene synthase, EC 4.2.3.15, myrcene synthase and EC 4.2.3.16, (4S)-limonene synthase.

## Orthologs
* (-)-camphene/tricyclene/(4S)-limonene/myrcene synthase (TPS3, K21925)

## History
* EC 4.2.3.105 created 2012

## References
* Falara V et al. The tomato terpene synthase gene family. Plant Physiol 157:770-89 (2011) PMID:21813655
